SynGO synapse annotation of Rab3a
GO-CAM causal activity model. Organism: Mus musculus.
Rationale: Increased average peak quantal release per synapse in rab3a KO neurons treated with either MK-801 or AP5 and enhanced paired-pulse facilitation in these neurons indicate a higher quantal release per synapse (i.e. more synaptic vesicles fuse per synapse) during stimulation. 19/01/2017 Pim This annotation build s on well established information that rab3a is a protein attached to the SV membrane.. Experimental description: "Low-density microisland cultures of hippocampal pyramidal neurons were prepared from E15-E17 wild-type, rab3A-mutant and synaptotagmin I mutant mouse embryos as described."
Gene products: Rab3a

Annotated activities:
1. activity of Rab3a [cell-based assay, electrophysiology assay, knockout: PMID 9194562]
   part of: regulation of synaptic vesicle fusion to presynaptic active zone membrane (occurs in hippocampal formation) [PMID 9194562]